Kinetic measurements of one enzymatic reaction
Mus musculus: carbonyl reductase (NADPH) (EC 1.1.1.184).
  - forward direction; rate law Michaelis-Menten; pH 7, 25 °C; Vmax/Km(Indanone) 0.09667 katal M^-1 g^-1, concentration(NADPH) 0.0001 M, Vmax 1.733e-05 katal g^-1, Km(Indanone) 0.00018 M

Reaction: Indanone + NADPH <-> Indan-1-ol + NADP+ (SABIO-RK)